# YOH_DREB2A_DROUGHT_AND_HEAT_STRESS_RESPONSE_UP

Organism: Arabidopsis thaliana
Source: PlantGSEA

Microarray analysis of 35S:DREB2A CA plants. Genes with fold change of >2

Genes (479):
ABCC14, ACD11, ACHT2, ADF1, ADF2, ADF5, ADH1, ADS1, AGAL1, AGP1, AGP2, AGP3, AIP2, AKR4C10, ALAAT2, ANNAT1, APC1, APK3, APK4, APX1, APX2, ASE2, AST91, AT1G01940, AT1G02890,
AT1G06320, AT1G08800, AT1G08890, AT1G09310, AT1G11820, AT1G13390, AT1G13930, AT1G14590, AT1G15230, AT1G16840, AT1G16850, AT1G18390, AT1G19140, AT1G19540, AT1G20220, AT1G20550, AT1G21010, AT1G22180, AT1G23110, AT1G26970, AT1G27020, AT1G27030, AT1G30070, AT1G30870, AT1G31850,
AT1G32860, AT1G33420, AT1G34580, AT1G36730, AT1G48750, AT1G49570, AT1G49650, AT1G49700, AT1G49740, AT1G51200, AT1G52070, AT1G52270, AT1G52560, AT1G53460, AT1G53540, AT1G54290, AT1G55210, AT1G56300, AT1G67300, AT1G67360, AT1G67820, AT1G68220, AT1G68500, AT1G70810, AT1G70900,
AT1G71170, AT1G71950, AT1G72070, AT1G72175, AT1G72180, AT1G72800, AT1G75600, AT1G75860, AT1G75900, AT1G76590, AT1G79660, AT1G80120, AT1G80130, AT2G03690, AT2G04400, AT2G04900, AT2G16900, AT2G17280, AT2G19310, AT2G20560, AT2G21180, AT2G22080, AT2G23090, AT2G23120, AT2G25950,
AT2G26440, AT2G26810, AT2G28400, AT2G28510, AT2G31390, AT2G32190, AT2G34930, AT2G35900, AT2G37110, AT2G37870, AT2G38090, AT2G38380, AT2G39020, AT2G39210, AT2G41190, AT2G41550, AT2G43620, AT2G44310, AT2G46140, AT2G47890, AT3G02480, AT3G04010, AT3G04640, AT3G06070, AT3G07090,
AT3G08030, AT3G09830, AT3G10120, AT3G13650, AT3G14560, AT3G17520, AT3G19470, AT3G19920, AT3G22910, AT3G23170, AT3G25590, AT3G25640, AT3G25870, AT3G27230, AT3G27570, AT3G27770, AT3G27930, AT3G28270, AT3G42130, AT3G47570, AT3G50010, AT3G52470, AT3G53990, AT3G54400, AT3G55760,
AT3G55940, AT3G60520, AT4G00165, AT4G01000, AT4G01610, AT4G01700, AT4G07990, AT4G11290, AT4G12490, AT4G12500, AT4G15390, AT4G16260, AT4G16670, AT4G18070, AT4G18280, AT4G19400, AT4G21570, AT4G22380, AT4G23680, AT4G25780, AT4G26010, AT4G27560, AT4G29980, AT4G30650, AT4G30910,
AT4G32020, AT4G32050, AT4G32460, AT4G33070, AT4G33720, AT4G34950, AT4G35730, AT4G36000, AT4G36010, AT4G37530, AT4G38410, AT5G01320, AT5G01740, AT5G03030, AT5G03120, AT5G03700, AT5G05790, AT5G05960, AT5G06570, AT5G07900, AT5G09570, AT5G11090, AT5G12110, AT5G13070, AT5G13200,
AT5G13210, AT5G13310, AT5G16380, AT5G17760, AT5G17820, AT5G18400, AT5G19740, AT5G19890, AT5G20790, AT5G24570, AT5G24650, AT5G25040, AT5G35660, AT5G37440, AT5G37670, AT5G38710, AT5G39080, AT5G39150, AT5G39160, AT5G39180, AT5G39580, AT5G40150, AT5G42570, AT5G43870, AT5G44360,
AT5G48540, AT5G48570, AT5G51130, AT5G51190, AT5G51440, AT5G51570, AT5G52820, AT5G54170, AT5G54940, AT5G55050, AT5G55180, AT5G55530, AT5G61660, AT5G61880, AT5G62350, AT5G62360, AT5G62580, AT5G63370, AT5G64400, AT5G64430, AT5G64870, AT5G65300, AT5G65750, AT5G66420, AT5G67620,
AVA-P2, BGLU22, BGLU25, BGLU7, BSK3, CAD5, CAM4, CCT2, CEJ1, ckl10, CLE1, CNGC10, COR15A, COR15B, COR413-PM1, COR413IM1, COR47, CORI3, CP1, CUL1, CYP71B30P, CYP71B5, CYP78A7, CYP81D1, CYP81D5,
CYP81F2, CYP83B1, CYS1, CYSA, CYTC-2, CZF1, DEAR3, DES1, DHS1, DI21, DMR6, DOT1, DREB2A, EBP, EDF3, EHB1, eIFiso4G2, EMB2770, ERD10, ERD14, ERD3, ERD9, ERDL6, ERF1-1, ESL1,
EXLA1, EXP3, EXPA1, EXT3, EXT4, FAH1, FBP7, FLS5, FMO GS-OX4, FZF, GAMMA-TIP, GASA1, GER2, GH9B7, GLX1, GLYI4, GolS1, GolS2, GolS3, GORK, GPT2, GPX6, GRP-3, GRP7, GRX4,
GSTF10, GSTF6, GTR1, HB-7, HB23, HB52, HCHIB, HIPP27, HIR1, Hop3, HSA32, HSFA3, HSP18.2, HSP70, HSP70T-2, HSP90.1, HTA13, HYP1, IAA9, IMPA-9, iqd17, ISU1, JAZ1, KIN2, KNAT2,
KTI1, LCR68, LEA, LEA14, LEA7, LOX1, LSF1, LTI30, LTI65, LTI78, LTP2, MAPR2, MBF1C, MEE23, MES1, MES10, MES3, MES5, MSL10, MT2A, MTO3, MUR3, MYB112, NAC027, NAC2,
NAM, NATA1, NFXL1, NIC3, NLA, NRP1, NRT1.7, OEP16-1, OLEO4, OMTF3, PAO2, PAP1, PCL1, PDC2, PDCB4, PDF1.2, PDF1.4, PEPC1, PEX19-2, PFA-DSP2, PFK2, PFT1, PGDH, PLP6, PME3,
PPa5, PPCK2, PR4, PS2, PSAT, PSK5, PYL7, RAB18, RAP2.10, RCD1, RD2, RHA3B, RMV1, ROC5, RPL3B, RPT3, RSR4, SAG21, SAG29, SAP130a, SAP130b, SAP7, SBT3.12, SCAMP4, scpl18,
scpl48, SCPL7, SDR4, SERAT2;1, SERPIN1, SHM4, SKP1, SPX1, SQD1, SRC2, SRG1, SS4, STZ, SUFE2, SYTC, TAG1, TAP46, TET2, TI1, Tic20-IV, TIL, TIP2;3, TOM20-4, TOM5, TPPF,
TRX3, TRX5, TSA1, TSB2, TT5, UBL5, UBP22, UBQ13, UBQ14, UBQ3, UGT85A2, UGT89B1, UNE18, VSP1, WRKY26, WRKY32, WRKY70, WRKY75, XCT, XTH14, XTH18, XTH20, XTH31, XTR6, XYP1,
Z-ISO, ZAT6, ZF2, ZF3

Collection: other
